Pathway figure: Pathway diagram of phenylpropanoid biosynthesis
Paper: MYB transcription factors in Peucedanum Praeruptorum Dunn: the diverse roles of the R2R3-MYB subfamily in mediating coumarin biosynthesis. Ranran Liao, et al. BMC Plant Biol. 2024;24(NA). PMC11604020, F9

Caption: Pathway diagram of phenylpropanoid biosynthesis. The box represents the gene, the circle represents the metabolite; the red/green box in the background represent DEGs/DAMs, where red indicates upregulated genes/metabolites, and green indicates downregulated genes/metabolites; all the gene products in the blue frame belong to genes/metabolites with both upregulation and downregulation
